Type: small molecule
Organism: Homo sapiens

Targets:
- [this small molecule] up-regulates the activity of S1PR1 by chemical activation. PMID 31160049
- [this small molecule] up-regulates the activity of S1PR2 by chemical activation. PMID 31160049
- [this small molecule] up-regulates the activity of S1PR3 by chemical activation. PMID 31160049
- [this small molecule] up-regulates the activity of S1PR5 by chemical activation. PMID 31160049

Regulator: sphingosine 1-phosphate(1-)
Identifier: CHEBI:60119